MNXR190621: 1-octadec-9-enoyl-sn-glycerol 3-phosphateO-acyltransferase (n-C16:0) (CoA substrate)

Reaction: hexadecanoyl-CoA (MNXM1106160) + 1-octadec-9-enoyl-sn-glycerol 3-phosphate (MNXM145555) = 1-(9Z)-octadecenoyl,2-hexadecanoyl-sn-glycerol 3-phosphate (MNXM145698) + CoA (MNXM727276)
Not balanced or not checked.

The same reaction in each source database:
- BiGG AGPATCOA1819Z160 (1-octadec-9-enoyl-sn-glycerol 3-phosphateO-acyltransferase (n-C16:0) (CoA substrate)): Coenzyme A + 1-(9Z)-octadecenoyl,2-hexadecanoyl-sn-glycerol 3-phosphate = Palmitoyl-CoA (n-C16:0CoA) + 1-octadec-9-enoyl-sn-glycerol 3-phosphate
- ModelSEED rxn34862 (1-octadec-9-enoyl-sn-glycerol 3-phosphateO-acyltransferase (n-C16:0) (CoA substrate); R_AGPATCOA1819Z160): Palmitoyl-CoA + 1-octadec-9-enoyl-sn-glycerol 3-phosphate = CoA + 1-(9Z)-octadecenoyl,2-hexadecanoyl-sn-glycerol 3-phosphate
